MNXR147282: UTP:1-phospho-alpha-D-glucuronate uridylyltransferase

Reaction: UTP (MNXM1101474) + 1-phospho-alpha-D-glucuronate (MNXM1103867) + H(+) (MNXM1) = UDP-alpha-D-glucuronate (MNXM1104890) + diphosphate (MNXM11)
Mass and charge balanced.
Compounds:
- UTP (MNXM1101474; chebi:46398), C9H11N2O15P3, charge -4, SMILES O=C1C=CN([C@@H]2O[C@H](COP(=O)([O-])OP(=O)([O-])OP(=O)([O-])[O-])[C@@H](O)[C@H]2O)C(=O)N1
- 1-phospho-alpha-D-glucuronate (MNXM1103867; chebi:57897), C6H8O10P, charge -3, SMILES O=C([O-])[C@H]1O[C@H](OP(=O)([O-])[O-])[C@H](O)[C@@H](O)[C@@H]1O
- H(+) (MNXM1; mnx:PROTON), H, charge 1, SMILES [H+]
- UDP-alpha-D-glucuronate (MNXM1104890; chebi:58052), C15H19N2O18P2, charge -3, SMILES O=C1C=CN([C@@H]2O[C@H](COP(=O)([O-])OP(=O)([O-])O[C@H]3O[C@H](C(=O)[O-])[C@@H](O)[C@H](O)[C@H]3O)[C@@H](O)[C@H]2O)C(=O)N1
- diphosphate (MNXM11; chebi:33019), HO7P2, charge -3, SMILES [H]OP(=O)([O-])OP(=O)([O-])[O-]
EC numbers: 2.7.7.44 (glucuronate-1-phosphate uridylyltransferase); 2.7.7.64 (UTP-monosaccharide-1-phosphate uridylyltransferase)

The same reaction in each source database:
- KEGG R01381 (UTP:1-phospho-alpha-D-glucuronate uridylyltransferase): UTP + D-Glucuronate 1-phosphate <=> Diphosphate + UDP-glucuronate
- MetaCyc 2.7.7.44-RXN: H+ + alpha-D-glucuronate 1-phosphate + UTP <=> UDP-alpha-D-glucuronate + diphosphate
- Rhea 16325: 1-phospho-alpha-D-glucuronate + UTP + H(+) = UDP-alpha-D-glucuronate + diphosphate
- SABIO-RK 1582: UTP + D-Glucuronate 1-phosphate = Diphosphate + UDPglucuronate
- ModelSEED rxn01005 (UTP:1-phospho-alpha-D-glucuronate uridylyltransferase; R01381; UDP-D-glucuronic acid pyrophosphorylase; UDP-glucuronate pyrophosphorylase; UDP-glucuronic acid pyrophosphorylase; glucuronate-1-phosphate uridylyltransferase; uridine diphosphoglucuronic pyrophosphorylase): UTP + 1-Phospho-alpha-D-glucuronate = PPi + UDPglucuronate
- ModelSEED rxn01006 (UTP:1-phospho-alpha-D-glucuronate uridylyltransferase): UTP + D-Glucuronate 1-phosphate = PPi + H+ + UDPglucuronate
